Pathway figure: Possible mechanisms underpinning the beneficial effects of anthocyanins in NAFLD and NASH: a Srebp1c working model based on available studies
Paper: Dietary Anthocyanins as Nutritional Therapy for Nonalcoholic Fatty Liver Disease. Luca Valenti, et al. Oxid Med Cell Longev. 2013;2013:145421. PMC3824564, Figure 2
Candidate Homo sapiens genes, from OCR of the figure and alias matching: PRKAB2, PPARA, PRKAG1, PPARG, PRKAB1, PRKAG2, PPARD, PRKAA2, PRKAA1, PRKAG3

Caption: Possible mechanisms underpinning the beneficial effects of anthocyanins in NAFLD and NASH: a Srebp1c working model based on available studies. Anthocyanins may prevent the progression of liver damage related to NAFLD by three independent mechanisms: inhibition of lipogenesis by reducing Srebp1c, promotion of lipolysis by induction of PPARα activity, and reduction of oxidative stress by induction of anti-oxidant enzymes. The effects of anthocyanins on lipid metabolism seem to be dependent on the activation of the AMPK pathway in hepatocytes.
